Reaction class: C1b-C2b:*-*:C1b+C5a-C2b+C5a; C1b-C2b:*-*:C1b+C8y-C2b+C8y; C1b-C2b:*-*:C1c+C5a-C2c+C5a; C1c-C2c:*-*:C1b+C1b+O1a-C1b+C2b+O1a
KEGG reaction class RC02358 (atom-type changes at the reaction centre, the different atoms and the matched atoms)

[Substrate-product pairs]
* [6]-Gingerol / 1-Dehydro-[6]-gingerdione
* 1-(4-Hydroxyphenyl)-1-decene-3,5-dione / 5-Hydroxy-1-(4-hydroxyphenyl)-3-decanone
* 1-(3,4-Dihydroxyphenyl)-1-decene-3,5-dione / 1-(3,4-Dihydroxyphenyl)-5-hydroxy-3-decanone

[Reactions]
* 1-(4-Hydroxyphenyl)-1-decene-3,5-dione <=> 5-Hydroxy-1-(4-hydroxyphenyl)-3-decanone (R08798)
* 1-(3,4-Dihydroxyphenyl)-1-decene-3,5-dione <=> 1-(3,4-Dihydroxyphenyl)-5-hydroxy-3-decanone (R08799)
* 1-Dehydro-[6]-gingerdione <=> [6]-Gingerol (R08800)

[Pathways]
* Stilbenoid, diarylheptanoid and gingerol biosynthesis (rn00945)
* Biosynthesis of secondary metabolites (rn01110)
